Pathway interactions between citalopram and phenelzine
DRUGPATH: The Drug Gene Pathway Meta-Database. Rajeev Jaundoo, et al. Int J Mol Sci. 2020 May;21(9):3171. PMC7246871, F2

Pathway interactions between citalopram and phenelzine. Note that only the first few results are shown.
